Candidate Homo sapiens genes, from OCR of the figure and alias matching: SMAD3, SMAD2, SMAD1, TEAD1, TEAD2, TEAD4, TEAD3, LATS1, SAV1, MST1, CAD

Caption: Schematic diagram of the Hippo pathway in mammals. Cells are shown with a blue outline, upstream regulatory proteins are shown in green/gray, intermediate core kinases are shown in yellow and downstream transcriptional proteins are shown in red, with sharp arrows and blunt arrows indicating activation and inhibition interactions, respectively. Continuous lines indicate direct communication, while dashed lines indicate indirect communication. Abbreviations: AJ, adherens junctions; BJ, basolateral junctions; Ed, echinoid; E-cad, E-cadherin; Ajub, Ajuba LIM Protein; FRMD, FERM Domain Containing; Mer, merlin; Rassf, Ras-associated factor; PP2A, protein phosphatase 2A; Ljl, Lethal giant larvae; Dlg, disks large protein; Scnb, Scribble Planar Cell Polarity Protein; MST1/2, Macrophage Stimulating 1/2; SAV1, Salvador Family WW Domain Containing Protein 1; MOB, MOB kinase activator; LAT1/2, large tumour suppressor 1/2; YAP, Yes-associated protein; TAZ, Tafazzin; RTK, receptor tyrosine kinase; GPCR, G-protein coupled receptor; ECM, extracellular matrix.
Paper: The HIPPO pathway in gynecological malignancies. Dongying Wang, et al. Am J Cancer Res. 2020;10(2):610-629. PMC7061741, F2
Pathway figure: Hippo pathway in mammals
